CALM2P3 (Homo sapiens): relations recorded in Comparative Toxicogenomics Database

CALM2P3 is affected by N-methyl-4-phenylpyridinium [PMID 24810058].